MNXR187361: reaction in the MetaNetX namespace

Reaction: L-leucine (MNXM1106761) + O2 (MNXM735438) + NADPH (MNXM738702) + L-methionine (MNXM738804) + proto-zwittermicin A-L-alaninyl-[PKS] (MNXM744157) = proto-zwittermicin A (MNXM165089) + pyruvoyl-L-leucyl-L-methionine (MNXM168950) + a holo acp domain within a [polyketide synthase] (MNXM3339) + NADP(+) (MNXM5) + 2 H2O (WATER)
Not balanced or not checked.
Compounds:
- L-leucine (MNXM1106761; chebi:57427), C6H13NO2, charge 0, SMILES CC(C)C[C@H]([NH3+])C(=O)[O-]
- O2 (MNXM735438; chebi:15379), O2, charge 0, SMILES O=O
- NADPH (MNXM738702; chebi:57783), C21H26N7O17P3, charge -4, SMILES NC(=O)C1=CN([C@@H]2O[C@H](COP(=O)([O-])OP(=O)([O-])OC[C@H]3O[C@@H](N4C=NC5=C4N=CN=C5N)[C@H](OP(=O)([O-])[O-])[C@@H]3O)[C@@H](O)[C@H]2O)C=CC1
- L-methionine (MNXM738804; chebi:57844), C5H11NO2S, charge 0, SMILES CSCC[C@H]([NH3+])C(=O)[O-]
- proto-zwittermicin A-L-alaninyl-[PKS] (MNXM744157; seedM:cpd35589), C36H64N11O20PS*3, charge 1, SMILES [*]CC(=O)N[C@@H](CC(N)=O)C(=O)N[C@H](CO)[C@@H](O)C[C@H](O)[C@H]([NH3+])[C@H](O)[C@@H](O)C(=O)N[C@@H](CNC(N)=O)C(=O)N[C@@H](C)C(=O)SCCNC(=O)CCNC(=O)[C@H](O)C(C)(C)COP(=O)([O-])OC[C@H]([NH2+][*])C([*])=O
- proto-zwittermicin A (MNXM165089; metacycM:CPD-18258), C19H36N8O11*, charge 1, SMILES [*]CC(=O)N[C@@H](CC(N)=O)C(=O)N[C@H](CO)[C@@H](O)C[C@H](O)[C@H]([NH3+])[C@H](O)[C@@H](O)C(=O)N[C@@H](CNC(N)=O)C(N)=O
- pyruvoyl-L-leucyl-L-methionine (MNXM168950; metacycM:CPD-18253), C14H23N2O5S, charge -1, SMILES CSCC[C@H](NC(=O)[C@H](CC(C)C)NC(=O)C(C)=O)C(=O)[O-]
- a holo acp domain within a [polyketide synthase] (MNXM3339; metacycM:Polyketide-ACP-Proteins), C14H25N3O8PS*2, charge -1, SMILES [*]N[C@@H](COP(=O)([O-])OCC(C)(C)[C@@H](O)C(=O)NCCC(=O)NCCS)C([*])=O
- NADP(+) (MNXM5; chebi:58349), C21H25N7O17P3, charge -3, SMILES NC(=O)C1=CC=C[N+]([C@@H]2O[C@H](COP(=O)([O-])OP(=O)([O-])OC[C@H]3O[C@@H](N4C=NC5=C4N=CN=C5N)[C@H](OP(=O)([O-])[O-])[C@@H]3O)[C@@H](O)[C@H]2O)=C1
- H2O (WATER; mnx:WATER), H2O, charge 0, SMILES [H]O[H]

The same reaction in each source database:
- ModelSEED rxn47275: NADPH + O2 + L-Methionine + L-Leucine + proto-zwittermicin A-L-alaninyl-[PKS] = 2 H2O + NADP + Polyketide-ACP-Proteins + proto-zwittermicin A + pyruvoyl-L-leucyl-L-methionine
